takinib
Homo sapiens, Comparative Toxicogenomics Database, MeSH C000623135

Takinib results in decreased activity of protein:
- CLK2, IRAK1, IRAK4, MAP4K2, MINK1 (PMID 28820959)

Takinib results in decreased phosphorylation of protein:
- MAP3K7 (PMID 28820959)

Interactions in context:
- takinib affects the reaction [TNF protein affects the secretion of CXCL8 protein] (PMID 28820959)
- takinib inhibits the reaction [PAM2-CSK4 results in increased expression of CXCL8 mRNA] (PMID 32796029)
- takinib inhibits the reaction [PAM2-CSK4 results in increased expression of IFIT2 mRNA] (PMID 32796029)
- takinib inhibits the reaction [PAM2-CSK4 results in increased expression of IFIT2 protein] (PMID 32796029)
- takinib inhibits the reaction [PAM2-CSK4 results in increased expression of IFNB1 mRNA] (PMID 32796029)
- takinib affects the reaction [TNF protein affects the secretion of IL6 protein] (PMID 28820959)
- takinib affects the reaction [TNF protein affects the phosphorylation of JUN protein] (PMID 28820959)
- takinib binds to and results in decreased activity of MAP3K7 protein (PMID 28820959, 32777238)
- takinib affects the reaction [TNF protein affects the phosphorylation of MAPK8 protein] (PMID 28820959)
- takinib affects the reaction [TNF protein affects the phosphorylation of MAPK9 protein] (PMID 28820959)
- takinib inhibits the reaction [TNF protein results in increased phosphorylation of RELA protein] (PMID 28820959)

Effects on cell and tissue processes:
- [TNF protein co-treated with takinib] results in decreased cell population proliferation, in Breast, Cell Line, Tumor (PMID 28820959)
- [TNF protein co-treated with takinib] results in increased cysteine-type endopeptidase activity, in Breast, Cell Line, Tumor (PMID 28820959)
- [TNF protein co-treated with takinib] results in increased cysteine-type endopeptidase activity, in Synoviocytes, Cells (PMID 28820959)
